MNXR168848: reaction in the MetaNetX namespace

Reaction: AH2 + 3beta-hydroxy-chol-5,22-dien-24-oyl-CoA = 3beta-hydroxy-chol-5-ene-24-oyl-CoA + A
Not balanced or not checked.

The same reaction in each source database:
- Rhea 46320: 3beta-hydroxy-chol-5-ene-24-oyl-CoA + A = 3beta-hydroxy-chol-5,22-dien-24-oyl-CoA + AH2
